CLP1: pathway-derived functional interactions
Reactome functional interaction network. Organism: Homo sapiens.

CLP1 acts on [catalysis, same complex, shared input] ALYREF, CASC3, CDC40, CHTOP, CPSF1, CPSF2, CPSF3, CPSF4, CSTF1, CSTF2, CSTF2T, CSTF3, DDX39A, DDX39B, DHX38, EIF4A3, FIP1L1, MAGOH, MAGOHB, NCBP1, NCBP2, PABPN1, PAPOLA, POLDIP3, RBM8A, RNPS1, SARNP, SLU7, SRRM1, SRSF1, SRSF11, SRSF2, SRSF3, SRSF4, SRSF5, SRSF6, SRSF7, SRSF9, SYMPK, THOC1, THOC2, THOC3, THOC5, THOC6, THOC7, U2AF1, U2AF1L4, U2AF2, UPF3B, WDR33, ZC3H11A.
CLP1 acts on and is acted on by [catalysis, same complex, shared input] CPSF6, CPSF7, NUDT21, PCF11.
CLP1 is functionally linked, without direction, to [same complex] AQR, BCAS2, BUD31, CCAR1, CD2BP2, CDC5L, CHERP, CRNKL1, CTNNBL1, CWC15, CWC22, CWC25, CWC27, DDX23, DDX42, DDX46, DDX5, DHX15, DHX16, DHX9, DNAJC8, EFTUD2, ELAVL1, ELAVL2, FUS, GPKOW, GTF2F1, GTF2F2, HNRNPA0, HNRNPA1, HNRNPA2B1, HNRNPA3, HNRNPC, HNRNPD, HNRNPF, HNRNPH1, HNRNPH2, HNRNPK, HNRNPL, HNRNPM, HNRNPR, HNRNPU, HNRNPUL1, HSPA8, ISY1, PCBP1, PCBP2, PHF5A, PLRG1, POLR2A, POLR2B, POLR2C, POLR2D, POLR2E, POLR2F, POLR2G, POLR2H, POLR2I, POLR2J, POLR2K, POLR2L, PPIE, PPIL1, PQBP1, PRCC, PRPF19, PRPF6, PRPF8, PTBP1, PUF60, RBM17, RBM22, RBM5, RBMX, SF3A1, SF3A2, SF3A3, SF3B1, SF3B2, SF3B3, SF3B4, SF3B5, SF3B6, SMNDC1, SNRNP200, SNRNP40, SNRPA1, SNRPB, SNRPB2, SNRPD1, SNRPD2, SNRPD3, SNRPE, SNRPF, SNRPG, SNRPN, SNW1, SRRM2, SRRT, SUGP1, TSEN15, TSEN2, TSEN34, TSEN54, TXNL4A, U2SURP, WBP11, XAB2, YBX1.